tryptoquialanine biosynthesis (MetaCyc pathway; reactions matched in BKMS-react)

-  (EC 1.14.13): fumiquinazoline F + NADPH + H+ + dioxygen = fumiquinazoline F-indoline-3'-ol + NADP+ + H2O
   note: natural substrates
   ids: MetaCyc RXN-16583
-  (EC 1.14.13): fumiquinazoline F + NADH + H+ + dioxygen = fumiquinazoline F-indoline-3'-ol + NAD+ + H2O
   note: natural substrates
   ids: MetaCyc RXN-16583_WOP
-  (EC 1.14.13): 15,15-dimethyl-2-epi-fumiquinazoline A + NADPH + H+ + dioxygen = (2R)-3-[(9S, 9aR)-9-hydroxy-2,2-dimethyl-3-oxo-1H, 2H, 3H, 9H, 9aH-imidazolidino[1,2-a] indol-9-yl]-2-(2-acetyl-4-oxo-3,4-dihydroquinazolin-3-yl) propanoate + NADP+ + ammonia
   note: natural substrates
   ids: MetaCyc RXN-16587
-  (EC 1.14.13): deoxynortryptoquialanone + NADPH + H+ + dioxygen = tryptoquialanone + NADP+ + H2O
   note: natural substrates
   ids: MetaCyc RXN-16589
-  (EC 6.2.1): 2-amino-2-methylpropanoate + ATP + soluble [acyl-carrier protein] = 2-aminoisobutanoyl-[acp] + AMP + diphosphate
   note: natural substrates, generic, protein
   ids: MetaCyc RXN-16584
-  (EC 2.3.1): tryptoquialanol + acetyl-CoA = tryptoquialanine + coenzyme A
   note: natural substrates
   ids: MetaCyc RXN-16591
-  (EC 6.3.2): 2-aminoisobutanoyl-[acp] + fumiquinazoline F-indoline-3'-ol + ATP + H2O = fumiquinazoline F-indoline-3'-ol-2'-2-aminoisobutanoyl-[acp] + AMP + diphosphate + H+
   note: natural substrates
   ids: MetaCyc RXN-16585
-  (EC 3.1.1): (2R)-3-[(9S, 9aR)-9-hydroxy-2,2-dimethyl-3-oxo-1H, 2H, 3H, 9H, 9aH-imidazolidino[1,2-a] indol-9-yl]-2-(2-acetyl-4-oxo-3,4-dihydroquinazolin-3-yl) propanoate = deoxynortryptoquialanone + H2O
   note: natural substrates
   ids: MetaCyc RXN-16588
-  (EC 1.1.1): tryptoquialanone + NADPH + H+ = tryptoquialanol + NADP+
   note: natural substrates
   ids: MetaCyc RXN-16590
- no enzyme assigned: fumiquinazoline F-indoline-3'-ol-2'-2-aminoisobutanoyl-[acp] = 15,15-dimethyl-2-epi-fumiquinazoline A + soluble [acyl-carrier protein]
   note: natural substrates, generic, protein
   ids: MetaCyc RXN-16586
Gene names in square brackets are Swiss-Prot proteins with that EC number.